Organism: Pseudomonas aeruginosa PAO1
Location: Cytoplasmic
Specific function: hydrolase activity, hydrolase activity, acting on carbon-nitrogen (but not peptide) bonds, adenosine deaminase activity

Gene Ontology:
Function: hydrolase activity; hydrolase activity, acting on carbon-nitrogen (but not peptide) bonds; adenosine deaminase activity

Protein: conserved hypothetical protein (PA3170)